S-octanoyl-L-cysteinyl-[PqsC protein] (cpd42305) in ModelSEED biochemistry

Formed in:
- Octanoyl-CoA + L-cysteinyl-[PqsC protein] <=> CoA + S-octanoyl-L-cysteinyl-[PqsC protein] (rxn52950)
Consumed in:
- H+ + (2-aminobenzoyl)acetate + S-octanoyl-L-cysteinyl-[PqsC protein] <=> CO2 + 1-(2-aminophenyl)decane-1,3-dione + L-cysteinyl-[PqsC protein] (rxn52951)